BioModels BIOMD0000000014: Levchenko2000_MAPK_Scaffold (part 2 of 3)

Organism: Xenopus laevis
Publication: PMID 10823939
Annotated as: GO:0005078, GO:0000165, Reactome REACT_634

MAPK cascade on a scaffold
Citation
Levchenko, A., Bruck, J., Sternberg, P.W. (2000) .Scaffold proteins may biphasically affect the levels of mitogen-activated protein kinase signaling and reduce its threshold properties. Proc. Natl. Acad. Sci. USA 97(11):5818-5823.
http://www.pnas.org/cgi/content/abstract/97/11/5818
Description
This model describes a basic 3-stage Mitogen Activated Protein Kinase (MAPK). Kinases in solution are written as K[3,J], K[2,J], K[1,J] for MAPKKK, MAPKK, and MAPK, respectively, J indicates the phosphorylation level, J=0,1 for K3 and J=0,1,2 for K2 and K1. Scaffolds have three slots, for MAPK, MAPKK, and MAPKKK, respectively. Bound and free scaffold are denoted as S[i,j,k], where i, j, and k indicate the binding of K[1,i], K[2,j] and K[3,k] in their respective slots. Here i,j=-1,0,1,or,2 and k=-1,0,or,1. A value of -1 means the slot is empty, 0 means the unphorphorylated kinase is bound, 1 means the singly phosphorylated kinase is bound, and 2 means the doubly phosphorylated kinase is bound. Thus S[1,-1,2] is a scaffold with K[3,1] bound in the first slot and K[1,2] in the third slot, while the second slot is empty.Note: Indices X[I,J,K] are translated into the unindexed variable X_I_J_K and so forth in the SBML. Negative indices are translated as mI, etc, thus S[1,-1,2] becomes S_1_m1_2.
Rate constant Reaction
a10 = 5. MAPKP + K[1, 2] -> K_MAPKP[1, 2]
a1 = 1. RAFK + K[3, 0] -> K_RAFK[3, 0]
a2 = 0.5 RAFP + K[3, 1] -> K_RAFP[3, 1]
a3 = 3.3 K[2, 0] + K[3, 1] -> K_K[2, 0, 3, 1]
a4 = 10. MEKP + K[2, 1] -> K_MEKP[2, 1]
a5 = 3.3 K[2, 1] + K[3, 1] -> K_K[2, 1, 3, 1]
a6 = 10. MEKP + K[2, 2] -> K_MEKP[2, 2]
a7 = 20. K[1, 0] + K[2, 2] -> K_K[1, 0, 2, 2]
a8 = 5. MAPKP + K[1, 1] -> K_MAPKP[1, 1]
a9 = 20. K[1, 1] + K[2, 2] -> K_K[1, 1, 2, 2]
d10 = 0.4 K_MAPKP[1, 2] -> MAPKP + K[1, 2]
d1 = 0.4 K_RAFK[3, 0] -> RAFK + K[3, 0]
d1a = 0 S_RAFK[0, 0, 0] -> RAFK + S[0, 0, 0]
d1a = 0 S_RAFK[0, -1, 0] -> RAFK + S[0, -1, 0]
d1a = 0 S_RAFK[0, 1, 0] -> RAFK + S[0, 1, 0]
d1a = 0 S_RAFK[0, 2, 0] -> RAFK + S[0, 2, 0]
d1a = 0 S_RAFK[-1, 0, 0] -> RAFK + S[-1, 0, 0]
d1a = 0 S_RAFK[1, 0, 0] -> RAFK + S[1, 0, 0]
d1a = 0 S_RAFK[-1, -1, 0] -> RAFK + S[-1, -1, 0]
d1a = 0 S_RAFK[-1, 1, 0] -> RAFK + S[-1, 1, 0]
d1a = 0 S_RAFK[1, -1, 0] -> RAFK + S[1, -1, 0]
d1a = 0 S_RAFK[1, 1, 0] -> RAFK + S[1, 1, 0]
d1a = 0 S_RAFK[-1, 2, 0] -> RAFK + S[-1, 2, 0]
d1a = 0 S_RAFK[1, 2, 0] -> RAFK + S[1, 2, 0]
d1a = 0 S_RAFK[2, 0, 0] -> RAFK + S[2, 0, 0]
d1a = 0 S_RAFK[2, -1, 0] -> RAFK + S[2, -1, 0]
d1a = 0 S_RAFK[2, 1, 0] -> RAFK + S[2, 1, 0]
d1a = 0 S_RAFK[2, 2, 0] -> RAFK + S[2, 2, 0]
d2 = 0.5 K_RAFP[3, 1] -> RAFP + K[3, 1]
d3 = 0.42 K_K[2, 0, 3, 1] -> K[2, 0] + K[3, 1]
d4 = 0.8 K_MEKP[2, 1] -> MEKP + K[2, 1]
d5 = 0.4 K_K[2, 1, 3, 1] -> K[2, 1] + K[3, 1]
d6 = 0.8 K_MEKP[2, 2] -> MEKP + K[2, 2]
d7 = 0.6 K_K[1, 0, 2, 2] -> K[1, 0] + K[2, 2]
d8 = 0.4 K_MAPKP[1, 1] -> MAPKP + K[1, 1]
d9 = 0.6 K_K[1, 1, 2, 2] -> K[1, 1] + K[2, 2]
k10 = 0.1 K_MAPKP[1, 2] -> MAPKP + K[1, 1]
k1 = 0.1 K_RAFK[3, 0] -> RAFK + K[3, 1]
k1 = 0.1 S_RAFK[0, 0, 0] -> RAFK + S[0, 0, 1]
k1 = 0.1 S_RAFK[0, -1, 0] -> RAFK + S[0, -1, 1]
k1 = 0.1 S_RAFK[0, 1, 0] -> RAFK + S[0, 1, 1]
k1 = 0.1 S_RAFK[0, 2, 0] -> RAFK + S[0, 2, 1]
k1 = 0.1 S_RAFK[-1, 0, 0] -> RAFK + S[-1, 0, 1]
k1 = 0.1 S_RAFK[1, 0, 0] -> RAFK + S[1, 0, 1]
k1 = 0.1 S_RAFK[-1, -1, 0] -> RAFK + S[-1, -1, 1]
k1 = 0.1 S_RAFK[-1, 1, 0] -> RAFK + S[-1, 1, 1]
k1 = 0.1 S_RAFK[1, -1, 0] -> RAFK + S[1, -1, 1]
k1 = 0.1 S_RAFK[1, 1, 0] -> RAFK + S[1, 1, 1]
k1 = 0.1 S_RAFK[-1, 2, 0] -> RAFK + S[-1, 2, 1]
k1 = 0.1 S_RAFK[1, 2, 0] -> RAFK + S[1, 2, 1]
k1 = 0.1 S_RAFK[2, 0, 0] -> RAFK + S[2, 0, 1]
k1 = 0.1 S_RAFK[2, -1, 0] -> RAFK + S[2, -1, 1]
k1 = 0.1 S_RAFK[2, 1, 0] -> RAFK + S[2, 1, 1]
k1 = 0.1 S_RAFK[2, 2, 0] -> RAFK + S[2, 2, 1]
k1a = 100 RAFK + S[0, 0, 0] -> S_RAFK[0, 0, 0]
k1a = 100 RAFK + S[0, -1, 0] -> S_RAFK[0, -1, 0]
k1a = 100 RAFK + S[0, 1, 0] -> S_RAFK[0, 1, 0]
k1a = 100 RAFK + S[0, 2, 0] -> S_RAFK[0, 2, 0]
k1a = 100 RAFK + S[-1, 0, 0] -> S_RAFK[-1, 0, 0]
k1a = 100 RAFK + S[1, 0, 0] -> S_RAFK[1, 0, 0]
k1a = 100 RAFK + S[-1, -1, 0] -> S_RAFK[-1, -1, 0]
k1a = 100 RAFK + S[-1, 1, 0] -> S_RAFK[-1, 1, 0]
k1a = 100 RAFK + S[1, -1, 0] -> S_RAFK[1, -1, 0]
k1a = 100 RAFK + S[1, 1, 0] -> S_RAFK[1, 1, 0]
k1a = 100 RAFK + S[-1, 2, 0] -> S_RAFK[-1, 2, 0]
k1a = 100 RAFK + S[1, 2, 0] -> S_RAFK[1, 2, 0]
k1a = 100 RAFK + S[2, 0, 0] -> S_RAFK[2, 0, 0]
k1a = 100 RAFK + S[2, -1, 0] -> S_RAFK[2, -1, 0]
k1a = 100 RAFK + S[2, 1, 0] -> S_RAFK[2, 1, 0]
k1a = 100 RAFK + S[2, 2, 0] -> S_RAFK[2, 2, 0]
k2 = 0.1 K_RAFP[3, 1] -> RAFP + K[3, 0]
k3 = 0.1 K_K[2, 0, 3, 1] -> K[2, 1] + K[3, 1]
k3 = 0.1 S[0, 0, 1] -> S[0, 1, 1]
k3 = 0.1 S[-1, 0, 1] -> S[-1, 1, 1]
k3 = 0.1 S[1, 0, 1] -> S[1, 1, 1]
k3 = 0.1 S[2, 0, 1] -> S[2, 1, 1]
k4 = 0.1 K_MEKP[2, 1] -> MEKP + K[2, 0]
k5 = 0.1 K_K[2, 1, 3, 1] -> K[2, 2] + K[3, 1]
k5a = 0.1 S[0, 1, 1] -> S[0, 2, 1]
k5a = 0.1 S[-1, 1, 1] -> S[-1, 2, 1]
k5a = 0.1 S[1, 1, 1] -> S[1, 2, 1]
k5a = 0.1 S[2, 1, 1] -> S[2, 2, 1]
k6 = 0.1 K_MEKP[2, 2] -> MEKP + K[2, 1]
k7 = 0.1 K_K[1, 0, 2, 2] -> K[1, 1] + K[2, 2]
k7 = 0.1 S[0, 2, 0] -> S[1, 2, 0]
k7 = 0.1 S[0, 2, -1] -> S[1, 2, -1]
k7 = 0.1 S[0, 2, 1] -> S[1, 2, 1]
k8 = 0.1 K_MAPKP[1, 1] -> MAPKP + K[1, 0]
k9 = 0.1 K_K[1, 1, 2, 2] -> K[1, 2] + K[2, 2]
k9a = 0.1 S[1, 2, 0] -> S[2, 2, 0]
k9a = 0.1 S[1, 2, -1] -> S[2, 2, -1]
k9a = 0.1 S[1, 2, 1] -> S[2, 2, 1]
koff = 0.5 S[0, 0, 0] -> K[1, 0] + S[-1, 0, 0]
koff = 0.5 S[0, 0, 0] -> K[2, 0] + S[0, -1, 0]
koff = 0.5 S[0, 0, 0] -> K[3, 0] + S[0, 0, -1]
koff = 0.5 S[0, 0, -1] -> K[1, 0] + S[-1, 0, -1]
koff = 0.5 S[0, 0, 1] -> K[1, 0] + S[-1, 0, 1]
koff = 0.5 S[0, 0, -1] -> K[2, 0] + S[0, -1, -1]
koff = 0.5 S[0, 0, 1] -> K[2, 0] + S[0, -1, 1]
koff = 0.5 S[0, -1, 0] -> K[1, 0] + S[-1, -1, 0]
koff = 0.5 S[0, 1, 0] -> K[1, 0] + S[-1, 1, 0]
koff = 0.5 S[0, -1, 0] -> K[3, 0] + S[0, -1, -1]
koff = 0.5 S[0, 1, 0] -> K[3, 0] + S[0, 1, -1]
koff = 0.5 S[0, -1, -1] -> K[1, 0] + S[-1, -1, -1]
koff = 0.5 S[0, -1, 1] -> K[1, 0] + S[-1, -1, 1]
koff = 0.5 S[0, 1, -1] -> K[1, 0] + S[-1, 1, -1]
koff = 0.5 S[0, 1, 1] -> K[1, 0] + S[-1, 1, 1]
koff = 0.5 S[0, 2, 0] -> K[1, 0] + S[-1, 2, 0]
koff = 0.5 S[0, 2, 0] -> K[3, 0] + S[0, 2, -1]
koff = 0.5 S[0, 2, -1] -> K[1, 0] + S[-1, 2, -1]
koff = 0.5 S[0, 2, 1] -> K[1, 0] + S[-1, 2, 1]
koff = 0.5 S[-1, 0, 0] -> K[2, 0] + S[-1, -1, 0]
koff = 0.5 S[1, 0, 0] -> K[2, 0] + S[1, -1, 0]
koff = 0.5 S[-1, 0, 0] -> K[3, 0] + S[-1, 0, -1]
koff = 0.5 S[1, 0, 0] -> K[3, 0] + S[1, 0, -1]
koff = 0.5 S[-1, 0, -1] -> K[2, 0] + S[-1, -1, -1]
koff = 0.5 S[-1, 0, 1] -> K[2, 0] + S[-1, -1, 1]
koff = 0.5 S[1, 0, -1] -> K[2, 0] + S[1, -1, -1]
koff = 0.5 S[1, 0, 1] -> K[2, 0] + S[1, -1, 1]
koff = 0.5 S[-1, -1, 0] -> K[3, 0] + S[-1, -1, -1]
koff = 0.5 S[-1, 1, 0] -> K[3, 0] + S[-1, 1, -1]
koff = 0.5 S[1, -1, 0] -> K[3, 0] + S[1, -1, -1]
koff = 0.5 S[1, 1, 0] -> K[3, 0] + S[1, 1, -1]
koff = 0.5 S[-1, 2, 0] -> K[3, 0] + S[-1, 2, -1]
koff = 0.5 S[1, 2, 0] -> K[3, 0] + S[1, 2, -1]
koff = 0.5 S[2, 0, 0] -> K[2, 0] + S[2, -1, 0]
koff = 0.5 S[2, 0, 0] -> K[3, 0] + S[2, 0, -1]
koff = 0.5 S[2, 0, -1] -> K[2, 0] + S[2, -1, -1]
koff = 0.5 S[2, 0, 1] -> K[2, 0] + S[2, -1, 1]
koff = 0.5 S[2, -1, 0] -> K[3, 0] + S[2, -1, -1]
koff = 0.5 S[2, 1, 0] -> K[3, 0] + S[2, 1, -1]
koff = 0.5 S[2, 2, 0] -> K[3, 0] + S[2, 2, -1]
kon = 10 K[1, 0] + S[-1, 0, 0] -> S[0, 0, 0]
kon = 10 K[1, 0] + S[-1, 0, -1] -> S[0, 0, -1]
kon = 10 K[1, 0] + S[-1, 0, 1] -> S[0, 0, 1]
kon = 10 K[1, 0] + S[-1, -1, 0] -> S[0, -1, 0]
kon = 10 K[1, 0] + S[-1, 1, 0] -> S[0, 1, 0]
kon = 10 K[1, 0] + S[-1, -1, -1] -> S[0, -1, -1]
kon = 10 K[1, 0] + S[-1, -1, 1] -> S[0, -1, 1]
kon = 10 K[1, 0] + S[-1, 1, -1] -> S[0, 1, -1]
kon = 10 K[1, 0] + S[-1, 1, 1] -> S[0, 1, 1]
kon = 10 K[1, 0] + S[-1, 2, 0] -> S[0, 2, 0]
kon = 10 K[1, 0] + S[-1, 2, -1] -> S[0, 2, -1]
kon = 10 K[1, 0] + S[-1, 2, 1] -> S[0, 2, 1]
kon = 10 K[2, 0] + S[0, -1, 0] -> S[0, 0, 0]
kon = 10 K[2, 0] + S[0, -1, -1] -> S[0, 0, -1]
kon = 10 K[2, 0] + S[0, -1, 1] -> S[0, 0, 1]
kon = 10 K[2, 0] + S[-1, -1, 0] -> S[-1, 0, 0]
kon = 10 K[2, 0] + S[1, -1, 0] -> S[1, 0, 0]
kon = 10 K[2, 0] + S[-1, -1, -1] -> S[-1, 0, -1]
kon = 10 K[2, 0] + S[-1, -1, 1] -> S[-1, 0, 1]
kon = 10 K[2, 0] + S[1, -1, -1] -> S[1, 0, -1]
kon = 10 K[2, 0] + S[1, -1, 1] -> S[1, 0, 1]
kon = 10 K[2, 0] + S[2, -1, 0] -> S[2, 0, 0]
kon = 10 K[2, 0] + S[2, -1, -1] -> S[2, 0, -1]
kon = 10 K[2, 0] + S[2, -1, 1] -> S[2, 0, 1]
kon = 10 K[3, 0] + S[0, 0, -1] -> S[0, 0, 0]
kon = 10 K[3, 0] + S[0, -1, -1] -> S[0, -1, 0]
kon = 10 K[3, 0] + S[0, 1, -1] -> S[0, 1, 0]
kon = 10 K[3, 0] + S[0, 2, -1] -> S[0, 2, 0]
kon = 10 K[3, 0] + S[-1, 0, -1] -> S[-1, 0, 0]
kon = 10 K[3, 0] + S[1, 0, -1] -> S[1, 0, 0]
kon = 10 K[3, 0] + S[-1, -1, -1] -> S[-1, -1, 0]
kon = 10 K[3, 0] + S[-1, 1, -1] -> S[-1, 1, 0]
kon = 10 K[3, 0] + S[1, -1, -1] -> S[1, -1, 0]
kon = 10 K[3, 0] + S[1, 1, -1] -> S[1, 1, 0]
kon = 10 K[3, 0] + S[-1, 2, -1] -> S[-1, 2, 0]
kon = 10 K[3, 0] + S[1, 2, -1] -> S[1, 2, 0]
kon = 10 K[3, 0] + S[2,

69. binding of MAPK-P on scaffold: MAPK-P + Scaffold_MEK-P_RAF (S_m1_1_0) => Scaffold_MAPK-P_MEK-P_RAF (S_1_1_0)
   rate = kpon * K_1_1 * S_m1_1_0
   with kpon = 0
   GO:0051019
70. dissociation of MAPK-P from scaffold: Scaffold_MAPK-P_MEK-P_RAF (S_1_1_0) => MAPK-P + Scaffold_MEK-P_RAF (S_m1_1_0)
   rate = kpoff * S_1_1_0
   with kpoff = 0.05
   GO:0043241
71. binding of MAPK-P on scaffold: MAPK-P + Scaffold_MEK-P_RAF-P => Scaffold_MAPK-P_MEK-P_RAF-P
   rate = kpon * K_1_1 * S_m1_1_1
   with kpon = 0
   GO:0051019
72. dissociation of MAPK-P from scaffold: Scaffold_MAPK-P_MEK-P_RAF-P => MAPK-P + Scaffold_MEK-P_RAF-P
   rate = kpoff * S_1_1_1
   with kpoff = 0.05
   GO:0043241
73. binding of MAPK-P on scaffold: MAPK-P + Scaffold_MEK-PP => Scaffold_MAPK-P_MEK-PP
   rate = kpon * K_1_1 * S_m1_2_m1
   with kpon = 0
   GO:0051019
74. dissociation of MAPK-P from scaffold: Scaffold_MAPK-P_MEK-PP => MAPK-P + Scaffold_MEK-PP
   rate = kpoff * S_1_2_m1
   with kpoff = 0.05
   GO:0043241
75. binding of MAPK-P on scaffold: MAPK-P + Scaffold_MEK-PP_RAF (S_m1_2_0) => Scaffold_MAPK-P_MEK-PP_RAF (S_1_2_0)
   rate = kpon * K_1_1 * S_m1_2_0
   with kpon = 0
   GO:0051019
76. dissociation of MAPK-P from scaffold: Scaffold_MAPK-P_MEK-PP_RAF (S_1_2_0) => MAPK-P + Scaffold_MEK-PP_RAF (S_m1_2_0)
   rate = kpoff * S_1_2_0
   with kpoff = 0.05
   GO:0043241
77. binding of MAPK-P on scaffold: MAPK-P + Scaffold_MEK-PP_RAF-P => Scaffold_MAPK-P_MEK-PP_RAF-P
   rate = kpon * K_1_1 * S_m1_2_1
   with kpon = 0
   GO:0051019
78. dissociation of MAPK-P from scaffold: Scaffold_MAPK-P_MEK-PP_RAF-P => MAPK-P + Scaffold_MEK-PP_RAF-P
   rate = kpoff * S_1_2_1
   with kpoff = 0.05
   GO:0043241
79. binding of MAPK-PP on scaffold: MAPK-PP + Scaffold => Scaffold_MAPK-PP
   rate = kpon * K_1_2 * S_m1_m1_m1
   with kpon = 0
   GO:0051019
80. dissociation of MAPK-PP from scaffold: Scaffold_MAPK-PP => MAPK-PP + Scaffold
   rate = kpoff * S_2_m1_m1
   with kpoff = 0.05
   GO:0043241
81. binding of MAPK-PP on scaffold: MAPK-PP + Scaffold_RAF (S_m1_m1_0) => Scaffold_MAPK-PP_RAF (S_2_m1_0)
   rate = kpon * K_1_2 * S_m1_m1_0
   with kpon = 0
   GO:0051019
82. dissociation of MAPK-PP from scaffold: Scaffold_MAPK-PP_RAF (S_2_m1_0) => MAPK-PP + Scaffold_RAF (S_m1_m1_0)
   rate = kpoff * S_2_m1_0
   with kpoff = 0.05
   GO:0043241
83. binding of MAPK-PP on scaffold: MAPK-PP + Scaffold_RAF-P => Scaffold_MAPK-PP_RAF-P
   rate = kpon * K_1_2 * S_m1_m1_1
   with kpon = 0
   GO:0051019
84. dissociation of MAPK-PP from scaffold: Scaffold_MAPK-PP_RAF-P => MAPK-PP + Scaffold_RAF-P
   rate = kpoff * S_2_m1_1
   with kpoff = 0.05
   GO:0043241
85. binding of MAPK-PP on scaffold: MAPK-PP + Scaffold_MEK => Scaffold_MAPK-PP_MEK
   rate = kpon * K_1_2 * S_m1_0_m1
   with kpon = 0
   GO:0051019
86. dissociation of MAPK-PP from scaffold: Scaffold_MAPK-PP_MEK => MAPK-PP + Scaffold_MEK
   rate = kpoff * S_2_0_m1
   with kpoff = 0.05
   GO:0043241
87. binding of MAPK-PP on scaffold: MAPK-PP + Scaffold_MEK_RAF (S_m1_0_0) => Scaffold_MAPK-PP_MEK_RAF (S_2_0_0)
   rate = kpon * K_1_2 * S_m1_0_0
   with kpon = 0
   GO:0051019
88. dissociation of MAPK-PP from scaffold: Scaffold_MAPK-PP_MEK_RAF (S_2_0_0) => MAPK-PP + Scaffold_MEK_RAF (S_m1_0_0)
   rate = kpoff * S_2_0_0
   with kpoff = 0.05
   GO:0043241
89. binding of MAPK-PP on scaffold: MAPK-PP + Scaffold_MEK_RAF-P => Scaffold_MAPK-PP_MEK_RAF-P
   rate = kpon * K_1_2 * S_m1_0_1
   with kpon = 0
   GO:0051019
90. dissociation of MAPK-PP from scaffold: Scaffold_MAPK-PP_MEK_RAF-P => MAPK-PP + Scaffold_MEK_RAF-P
   rate = kpoff * S_2_0_1
   with kpoff = 0.05
   GO:0043241
91. binding of MAPK-PP on scaffold: MAPK-PP + Scaffold_MEK-P => Scaffold_MAPK-PP_MEK-P
   rate = kpon * K_1_2 * S_m1_1_m1
   with kpon = 0
   GO:0051019
92. dissociation of MAPK-PP from scaffold: Scaffold_MAPK-PP_MEK-P => MAPK-PP + Scaffold_MEK-P
   rate = kpoff * S_2_1_m1
   with kpoff = 0.05
   GO:0043241
93. binding of MAPK-PP on scaffold: MAPK-PP + Scaffold_MEK-P_RAF (S_m1_1_0) => Scaffold_MAPK-PP_MEK-P_RAF (S_2_1_0)
   rate = kpon * K_1_2 * S_m1_1_0
   with kpon = 0
   GO:0051019
94. dissociation of MAPK-PP from scaffold: Scaffold_MAPK-PP_MEK-P_RAF (S_2_1_0) => MAPK-PP + Scaffold_MEK-P_RAF (S_m1_1_0)
   rate = kpoff * S_2_1_0
   with kpoff = 0.05
   GO:0043241
95. binding of MAPK-PP on scaffold: MAPK-PP + Scaffold_MEK-P_RAF-P => Scaffold_MAPK-PP_MEK-P_RAF-P
   rate = kpon * K_1_2 * S_m1_1_1
   with kpon = 0
   GO:0051019
96. dissociation of MAPK-PP from scaffold: Scaffold_MAPK-PP_MEK-P_RAF-P => MAPK-PP + Scaffold_MEK-P_RAF-P
   rate = kpoff * S_2_1_1
   with kpoff = 0.05
   GO:0043241
97. binding of MAPK-PP on scaffold: MAPK-PP + Scaffold_MEK-PP => Scaffold_MAPK-PP_MEK-PP
   rate = kpon * K_1_2 * S_m1_2_m1
   with kpon = 0
   GO:0051019
98. dissociation of MAPK-PP from scaffold: Scaffold_MAPK-PP_MEK-PP => MAPK-PP + Scaffold_MEK-PP
   rate = kpoff * S_2_2_m1
   with kpoff = 0.05
   GO:0043241
99. binding of MAPK-PP on scaffold: MAPK-PP + Scaffold_MEK-PP_RAF (S_m1_2_0) => Scaffold_MAPK-PP_MEK-PP_RAF (S_2_2_0)
   rate = kpon * K_1_2 * S_m1_2_0
   with kpon = 0
   GO:0051019
100. dissociation of MAPK-PP from scaffold: Scaffold_MAPK-PP_MEK-PP_RAF (S_2_2_0) => MAPK-PP + Scaffold_MEK-PP_RAF (S_m1_2_0)
   rate = kpoff * S_2_2_0
   with kpoff = 0.05
101. binding of MAPK-PP on scaffold: MAPK-PP + Scaffold_MEK-PP_RAF-P => Scaffold_MAPK-PP_MEK-PP_RAF-P
   rate = kpon * K_1_2 * S_m1_2_1
   with kpon = 0
   GO:0051019
102. dissociation of MAPK-PP from scaffold: Scaffold_MAPK-PP_MEK-PP_RAF-P => MAPK-PP + Scaffold_MEK-PP_RAF-P
   rate = kpoff * S_2_2_1
   with kpoff = 0.05
   GO:0043241
103. binding of MEK on scaffold: MEK + Scaffold => Scaffold_MEK
   rate = kon * K_2_0 * S_m1_m1_m1
   with kon = 10
104. dissociation of MEK from scaffold: Scaffold_MEK => MEK + Scaffold
   rate = koff * S_m1_0_m1
   with koff = 0.5
   GO:0043241
105. binding of MEK on scaffold: MEK + Scaffold_RAF (S_m1_m1_0) => Scaffold_MEK_RAF (S_m1_0_0)
   rate = kon * K_2_0 * S_m1_m1_0
   with kon = 10
106. dissociation of MEK from scaffold: Scaffold_MEK_RAF (S_m1_0_0) => MEK + Scaffold_RAF (S_m1_m1_0)
   rate = koff * S_m1_0_0
   with koff = 0.5
   GO:0043241
107. binding of MEK on scaffold: MEK + Scaffold_RAF-P => Scaffold_MEK_RAF-P
   rate = kon * K_2_0 * S_m1_m1_1
   with kon = 10
108. dissociation of MEK from scaffold: Scaffold_MEK_RAF-P => MEK + Scaffold_RAF-P
   rate = koff * S_m1_0_1
   with koff = 0.5
   GO:0043241
109. binding of MEK-P on scaffold: MEK-P + Scaffold => Scaffold_MEK-P
   rate = kpon * K_2_1 * S_m1_m1_m1
   with kpon = 0
110. dissociation of MEK-P from scaffold: Scaffold_MEK-P => MEK-P + Scaffold
   rate = kpoff * S_m1_1_m1
   with kpoff = 0.05
   GO:0043241
111. binding of MEK-P on scaffold: MEK-P + Scaffold_RAF (S_m1_m1_0) => Scaffold_MEK-P_RAF (S_m1_1_0)
   rate = kpon * K_2_1 * S_m1_m1_0
   with kpon = 0
112. dissociation of MEK-P from scaffold: Scaffold_MEK-P_RAF (S_m1_1_0) => MEK-P + Scaffold_RAF (S_m1_m1_0)
   rate = kpoff * S_m1_1_0
   with kpoff = 0.05
   GO:0043241
113. binding of MEK-P on scaffold: MEK-P + Scaffold_RAF-P => Scaffold_MEK-P_RAF-P
   rate = kpon * K_2_1 * S_m1_m1_1
   with kpon = 0
114. dissociation of MEK-P from scaffold: Scaffold_MEK-P_RAF-P => MEK-P + Scaffold_RAF-P
   rate = kpoff * S_m1_1_1
   with kpoff = 0.05
   GO:0043241
115. binding of MEK-PP on scaffold: MEK-PP + Scaffold => Scaffold_MEK-PP
   rate = kpon * K_2_2 * S_m1_m1_m1
   with kpon = 0
116. dissociation of MEK-PP from scaffold: Scaffold_MEK-PP => MEK-PP + Scaffold
   rate = kpoff * S_m1_2_m1
   with kpoff = 0.05
   GO:0043241
117. binding of MEK-PP on scaffold: MEK-PP + Scaffold_RAF (S_m1_m1_0) => Scaffold_MEK-PP_RAF (S_m1_2_0)
   rate = kpon * K_2_2 * S_m1_m1_0
   with kpon = 0
118. dissociation of MEK-PP from scaffold: Scaffold_MEK-PP_RAF (S_m1_2_0) => MEK-PP + Scaffold_RAF (S_m1_m1_0)
   rate = kpoff * S_m1_2_0
   with kpoff = 0.05
   GO:0043241
119. binding of MEK-PP on scaffold: MEK-PP + Scaffold_RAF-P => Scaffold_MEK-PP_RAF-P
   rate = kpon * K_2_2 * S_m1_m1_1
   with kpon = 0
120. dissociation of MEK-PP from scaffold: Scaffold_MEK-PP_RAF-P => MEK-PP + Scaffold_RAF-P
   rate = kpoff * S_m1_2_1
   with kpoff = 0.05
   GO:0043241
121. binding of MEK on scaffold: MEK + Scaffold_MAPK => Scaffold_MAPK_MEK
   rate = kon * K_2_0 * S_0_m1_m1
   with kon = 10
122. dissociation of MEK from scaffold: Scaffold_MAPK_MEK => MEK + Scaffold_MAPK
   rate = koff * S_0_0_m1
   with koff = 0.5
   GO:0043241
123. binding of MEK on scaffold: MEK + Scaffold_MAPK_RAF (S_0_m1_0) => Scaffold_MAPK_MEK_RAF (S_0_0_0)
   rate = kon * K_2_0 * S_0_m1_0
   with kon = 10
124. dissociation of MEK from scaffold: Scaffold_MAPK_MEK_RAF (S_0_0_0) => MEK + Scaffold_MAPK_RAF (S_0_m1_0)
   rate = koff * S_0_0_0
   with koff = 0.5
   GO:0043241
125. binding of MEK on scaffold: MEK + Scaffold_MAPK_RAF-P => Scaffold_MAPK_MEK_RAF-P
   rate = kon * K_2_0 * S_0_m1_1
   with kon = 10
126. dissociation of MEK from scaffold: Scaffold_MAPK_MEK_RAF-P => MEK + Scaffold_MAPK_RAF-P
   rate = koff * S_0_0_1
   with koff = 0.5
   GO:0043241
127. binding of MEK-P on scaffold: MEK-P + Scaffold_MAPK => Scaffold_MAPK_MEK-P
   rate = kpon * K_2_1 * S_0_m1_m1
   with kpon = 0
128. dissociation of MEK-P from scaffold: Scaffold_MAPK_MEK-P => MEK-P + Scaffold_MAPK
   rate = kpoff * S_0_1_m1
   with kpoff = 0.05
   GO:0043241
129. binding of MEK-P on scaffold: MEK-P + Scaffold_MAPK_RAF (S_0_m1_0) => Scaffold_MAPK_MEK-P_RAF (S_0_1_0)
   rate = kpon * K_2_1 * S_0_m1_0
   with kpon = 0
130. dissociation of MEK-P from scaffold: Scaffold_MAPK_MEK-P_RAF (S_0_1_0) => MEK-P + Scaffold_MAPK_RAF (S_0_m1_0)
   rate = kpoff * S_0_1_0
   with kpoff = 0.05
   GO:0043241
131. binding of MEK-P on scaffold: MEK-P + Scaffold_MAPK_RAF-P => Scaffold_MAPK_MEK-P_RAF-P
   rate = kpon * K_2_1 * S_0_m1_1
   with kpon = 0
132. dissociation of MEK-P from scaffold: Scaffold_MAPK_MEK-P_RAF-P => MEK-P + Scaffold_MAPK_RAF-P
   rate = kpoff * S_0_1_1
   with kpoff = 0.05
   GO:0043241
133. binding of MEK-PP on scaffold: MEK-PP + Scaffold_MAPK => Scaffold_MAPK_MEK-PP
   rate = kpon * K_2_2 * S_0_m1_m1
   with kpon = 0
134. dissociation of MEK-PP from scaffold: Scaffold_MAPK_MEK-PP => MEK-PP + Scaffold_MAPK
   rate = kpoff * S_0_2_m1
   with kpoff = 0.05
   GO:0043241
135. binding of MEK-PP on scaffold: MEK-PP + Scaffold_MAPK_RAF (S_0_m1_0) => Scaffold_MAPK_MEK-PP_RAF (S_0_2_0)
   rate = kpon * K_2_2 * S_0_m1_0
   with kpon = 0
136. dissociation of MEK-PP from scaffold: Scaffold_MAPK_MEK-PP_RAF (S_0_2_0) => MEK-PP + Scaffold_MAPK_RAF (S_0_m1_0)
   rate = kpoff * S_0_2_0
   with kpoff = 0.05
   GO:0043241
137. binding of MEK-PP on scaffold: MEK-PP + Scaffold_MAPK_RAF-P => Scaffold_MAPK_MEK-PP_RAF-P
   rate = kpon * K_2_2 * S_0_m1_1
   with kpon = 0
138. dissociation of MEK-PP from scaffold: Scaffold_MAPK_MEK-PP_RAF-P => MEK-PP + Scaffold_MAPK_RAF-P
   rate = kpoff * S_0_2_1
   with kpoff = 0.05
   GO:0043241
139. binding of MEK on scaffold: MEK + Scaffold_MAPK-P => Scaffold_MAPK-P_MEK
   rate = kon * K_2_0 * S_1_m1_m1
   with kon = 10
140. dissociation of MEK from scaffold: Scaffold_MAPK-P_MEK => MEK + Scaffold_MAPK-P
   rate = koff * S_1_0_m1
   with koff = 0.5
   GO:0043241
141. binding of MEK on scaffold: MEK + Scaffold_MAPK-P_RAF (S_1_m1_0) => Scaffold_MAPK-P_MEK_RAF (S_1_0_0)
   rate = kon * K_2_0 * S_1_m1_0
   with kon = 10
142. dissociation of MEK from scaffold: Scaffold_MAPK-P_MEK_RAF (S_1_0_0) => MEK + Scaffold_MAPK-P_RAF (S_1_m1_0)
   rate = koff * S_1_0_0
   with koff = 0.5
   GO:0043241
143. binding of MEK on scaffold: MEK + Scaffold_MAPK-P_RAF-P => Scaffold_MAPK-P_MEK_RAF-P
   rate = kon * K_2_0 * S_1_m1_1
   with kon = 10
144. dissociation of MEK from scaffold: Scaffold_MAPK-P_MEK_RAF-P => MEK + Scaffold_MAPK-P_RAF-P
   rate = koff * S_1_0_1
   with koff = 0.5
   GO:0043241
145. binding of MEK-P on scaffold: MEK-P + Scaffold_MAPK-P => Scaffold_MAPK-P_MEK-P
   rate = kpon * K_2_1 * S_1_m1_m1
   with kpon = 0
146. dissociation of MEK-P from scaffold: Scaffold_MAPK-P_MEK-P => MEK-P + Scaffold_MAPK-P
   rate = kpoff * S_1_1_m1
   with kpoff = 0.05
   GO:0043241
147. binding of MEK-P on scaffold: MEK-P + Scaffold_MAPK-P_RAF (S_1_m1_0) => Scaffold_MAPK-P_MEK-P_RAF (S_1_1_0)
   rate = kpon * K_2_1 * S_1_m1_0
   with kpon = 0
148. dissociation of MEK-P from scaffold: Scaffold_MAPK-P_MEK-P_RAF (S_1_1_0) => MEK-P + Scaffold_MAPK-P_RAF (S_1_m1_0)
   rate = kpoff * S_1_1_0
   with kpoff = 0.05
   GO:0043241
149. binding of MEK-P on scaffold: MEK-P + Scaffold_MAPK-P_RAF-P => Scaffold_MAPK-P_MEK-P_RAF-P
   rate = kpon * K_2_1 * S_1_m1_1
   with kpon = 0
150. dissociation of MEK-P from scaffold: Scaffold_MAPK-P_MEK-P_RAF-P => MEK-P + Scaffold_MAPK-P_RAF-P
   rate = kpoff * S_1_1_1
   with kpoff = 0.05
   GO:0043241
151. binding of MEK-PP on scaffold: MEK-PP + Scaffold_MAPK-P => Scaffold_MAPK-P_MEK-PP
   rate = kpon * K_2_2 * S_1_m1_m1
   with kpon = 0
152. dissociation of MEK-PP from scaffold: Scaffold_MAPK-P_MEK-PP => MEK-PP + Scaffold_MAPK-P
   rate = kpoff * S_1_2_m1
   with kpoff = 0.05
   GO:0043241
153. binding of MEK-PP on scaffold: MEK-PP + Scaffold_MAPK-P_RAF (S_1_m1_0) => Scaffold_MAPK-P_MEK-PP_RAF (S_1_2_0)
   rate = kpon * K_2_2 * S_1_m1_0
   with kpon = 0
154. dissociation of MEK-PP from scaffold: Scaffold_MAPK-P_MEK-PP_RAF (S_1_2_0) => MEK-PP + Scaffold_MAPK-P_RAF (S_1_m1_0)
   rate = kpoff * S_1_2_0
   with kpoff = 0.05
   GO:0043241
155. binding of MEK-PP on scaffold: MEK-PP + Scaffold_MAPK-P_RAF-P => Scaffold_MAPK-P_MEK-PP_RAF-P
   rate = kpon * K_2_2 * S_1_m1_1
   with kpon = 0
156. dissociation of MEK-PP from scaffold: Scaffold_MAPK-P_MEK-PP_RAF-P => MEK-PP + Scaffold_MAPK-P_RAF-P
   rate = kpoff * S_1_2_1
   with kpoff = 0.05
   GO:0043241
157. binding of MEK on scaffold: MEK + Scaffold_MAPK-PP => Scaffold_MAPK-PP_MEK
   rate = kon * K_2_0 * S_2_m1_m1
   with kon = 10
158. dissociation of MEK from scaffold: Scaffold_MAPK-PP_MEK => MEK + Scaffold_MAPK-PP
   rate = koff * S_2_0_m1
   with koff = 0.5
   GO:0043241
159. binding of MEK on scaffold: MEK + Scaffold_MAPK-PP_RAF (S_2_m1_0) => Scaffold_MAPK-PP_MEK_RAF (S_2_0_0)
   rate = kon * K_2_0 * S_2_m1_0
   with kon = 10
160. dissociation of MEK from scaffold: Scaffold_MAPK-PP_MEK_RAF (S_2_0_0) => MEK + Scaffold_MAPK-PP_RAF (S_2_m1_0)
   rate = koff * S_2_0_0
   with koff = 0.5
   GO:0043241
161. binding of MEK on scaffold: MEK + Scaffold_MAPK-PP_RAF-P => Scaffold_MAPK-PP_MEK_RAF-P
   rate = kon * K_2_0 * S_2_m1_1
   with kon = 10
162. dissociation of MEK from scaffold: Scaffold_MAPK-PP_MEK_RAF-P => MEK + Scaffold_MAPK-PP_RAF-P
   rate = koff * S_2_0_1
   with koff = 0.5
   GO:0043241
163. binding of MEK-P on scaffold: MEK-P + Scaffold_MAPK-PP => Scaffold_MAPK-PP_MEK-P
   rate = kpon * K_2_1 * S_2_m1_m1
   with kpon = 0
164. dissociation of MEK-P from scaffold: Scaffold_MAPK-PP_MEK-P => MEK-P + Scaffold_MAPK-PP
   rate = kpoff * S_2_1_m1
   with kpoff = 0.05
   GO:0043241
165. binding of MEK-P on scaffold: MEK-P + Scaffold_MAPK-PP_RAF (S_2_m1_0) => Scaffold_MAPK-PP_MEK-P_RAF (S_2_1_0)
   rate = kpon * K_2_1 * S_2_m1_0
   with kpon = 0
166. dissociation of MEK-P from scaffold: Scaffold_MAPK-PP_MEK-P_RAF (S_2_1_0) => MEK-P + Scaffold_MAPK-PP_RAF (S_2_m1_0)
   rate = kpoff * S_2_1_0
   with kpoff = 0.05
   GO:0043241
167. binding of MEK-P on scaffold: MEK-P + Scaffold_MAPK-PP_RAF-P => Scaffold_MAPK-PP_MEK-P_RAF-P
   rate = kpon * K_2_1 * S_2_m1_1
   with kpon = 0
168. dissociation of MEK-P from scaffold: Scaffold_MAPK-PP_MEK-P_RAF-P => MEK-P + Scaffold_MAPK-PP_RAF-P
   rate = kpoff * S_2_1_1
   with kpoff = 0.05
   GO:0043241
169. binding of MEK-PP on scaffold: MEK-PP + Scaffold_MAPK-PP => Scaffold_MAPK-PP_MEK-PP
   rate = kpon * K_2_2 * S_2_m1_m1
   with kpon = 0
170. dissociation of MEK-PP from scaffold: Scaffold_MAPK-PP_MEK-PP => MEK-PP + Scaffold_MAPK-PP
   rate = kpoff * S_2_2_m1
   with kpoff = 0.05
   GO:0043241
171. binding of MEK-PP on scaffold: MEK-PP + Scaffold_MAPK-PP_RAF (S_2_m1_0) => Scaffold_MAPK-PP_MEK-PP_RAF (S_2_2_0)
   rate = kpon * K_2_2 * S_2_m1_0
   with kpon = 0
172. dissociation of MEK-PP from scaffold: Scaffold_MAPK-PP_MEK-PP_RAF (S_2_2_0) => MEK-PP + Scaffold_MAPK-PP_RAF (S_2_m1_0)
   rate = kpoff * S_2_2_0
   with kpoff = 0.05
   GO:0043241
173. binding of MEK-PP on scaffold: MEK-PP + Scaffold_MAPK-PP_RAF-P => Scaffold_MAPK-PP_MEK-PP_RAF-P
   rate = kpon * K_2_2 * S_2_m1_1
   with kpon = 0
174. dissociation of MEK-PP from scaffold: Scaffold_MAPK-PP_MEK-PP_RAF-P => MEK-PP + Scaffold_MAPK-PP_RAF-P
   rate = kpoff * S_2_2_1
   with kpoff = 0.05
   GO:0043241
175. binding of RAF on scaffold: RAF + Scaffold => Scaffold_RAF (S_m1_m1_0)
   rate = kon * K_3_0 * S_m1_m1_m1
   with kon = 10
176. dissociation of RAF from scaffold: Scaffold_RAF (S_m1_m1_0) => RAF + Scaffold
   rate = koff * S_m1_m1_0
   with koff = 0.5
   GO:0043241
177. binding of RAF-P on scaffold: RAF-P + Scaffold => Scaffold_RAF-P
   rate = kpon * K_3_1 * S_m1_m1_m1
   with kpon = 0
178. dissociation of RAF-P from scaffold: Scaffold_RAF-P => RAF-P + Scaffold
   rate = kpoff * S_m1_m1_1
   with kpoff = 0.05
   GO:0043241
179. binding of RAF on scaffold: RAF + Scaffold_MEK => Scaffold_MEK_RAF (S_m1_0_0)
   rate = kon * K_3_0 * S_m1_0_m1
   with kon = 10
180. dissociation of RAF from scaffold: Scaffold_MEK_RAF (S_m1_0_0) => RAF + Scaffold_MEK
   rate = koff * S_m1_0_0
   with koff = 0.5
   GO:0043241
181. binding of RAF-P on scaffold: RAF-P + Scaffold_MEK => Scaffold_MEK_RAF-P
   rate = kpon * K_3_1 * S_m1_0_m1
   with kpon = 0
182. dissociation of RAF-P from scaffold: Scaffold_MEK_RAF-P => RAF-P + Scaffold_MEK
   rate = kpoff * S_m1_0_1
   with kpoff = 0.05
   GO:0043241
183. binding of RAF on scaffold: RAF + Scaffold_MEK-P => Scaffold_MEK-P_RAF (S_m1_1_0)
   rate = kon * K_3_0 * S_m1_1_m1
   with kon = 10
184. dissociation of RAF from scaffold: Scaffold_MEK-P_RAF (S_m1_1_0) => RAF + Scaffold_MEK-P
   rate = koff * S_m1_1_0
   with koff = 0.5
   GO:0043241
185. binding of RAF-P on scaffold: RAF-P + Scaffold_MEK-P => Scaffold_MEK-P_RAF-P
   rate = kpon * K_3_1 * S_m1_1_m1
   with kpon = 0
186. dissociation of RAF-P from scaffold: Scaffold_MEK-P_RAF-P => RAF-P + Scaffold_MEK-P
   rate = kpoff * S_m1_1_1
   with kpoff = 0.05
   GO:0043241
187. binding of RAF on scaffold: RAF + Scaffold_MEK-PP => Scaffold_MEK-PP_RAF (S_m1_2_0)
   rate = kon * K_3_0 * S_m1_2_m1
   with kon = 10
188. dissociation of RAF from scaffold: Scaffold_MEK-PP_RAF (S_m1_2_0) => RAF + Scaffold_MEK-PP
   rate = koff * S_m1_2_0
   with koff = 0.5
   GO:0043241
189. binding of RAF-P on scaffold: RAF-P + Scaffold_MEK-PP => Scaffold_MEK-PP_RAF-P
   rate = kpon * K_3_1 * S_m1_2_m1
   with kpon = 0
190. dissociation of RAF-P from scaffold: Scaffold_MEK-PP_RAF-P => RAF-P + Scaffold_MEK-PP
   rate = kpoff * S_m1_2_1
   with kpoff = 0.05
   GO:0043241